Complex: CYP11B1 homotetramer
Species: Homo sapiens
Database: CORUM
Description: The final steps in cortisol and aldosterone synthesis are performed by two very closely related enzymes, namely CYP11B1 and CYP11B2.
Synonyms: Cytochrome P450 11B1
Functions: cholesterol metabolic process; mitochondrial membrane; aldosterone biosynthetic process
Drugs: CYP11B1 inhibitors are potential drugs for the treatment of patients with pathologically high levels of cortisol. Using enzymatic analyses in the medium of chinese hamster cells V79MZh11B1, it was shown that ketoconazole and metyrapone inhibit the activity of CYP11B1 (PMID: 7663533). Using hamster fibroblasts expressing human CYP11B1, it was shown that osilodrostat (LCI699) inhibits the enzymatic activity of CYP11B1 (PMID: 24899257). Using NCI-H295 cells, it was shown that mitotane has stimulatory effects on CYP11B1 as well as inhibitory effects (PMID: 22546480).
Cell line: in vitro
Purification: affinity chromatography technology; molecular sieving; ion exchange chromatography
Reference: PMID 37802575

Subunits (1):
- CYP11B1 (cytochrome P450 family 11 subfamily B member 1): Cytochrome P450 11B1, mitochondrial; 4 copies
